HSP90AA4P (Homo sapiens): relations recorded in Comparative Toxicogenomics Database

HSP90AA4P is affected by Silver [PMID 26014281]; copper(II) sulfate [PMID 20599845]; ivermectin [PMID 32959892]; silver(1+) nitrate [PMID 22831968].